Organism: Mus musculus (Mouse)

Sub-pathway: GMP from 3',5'-cyclic GMP
Step 1 of 1: cAMP and cAMP-inhibited cGMP 3',5'-cyclic phosphodiesterase 10A, gene Pde10a, UniProt Q8CA95, EC 3.1.4.17
  a nucleoside 3',5'-cyclic phosphate + H2O = a nucleoside 5'-phosphate + H(+) [RHEA:14653] PMID:10359840
  3',5'-cyclic AMP + H2O = AMP + H(+) [RHEA:25277] PMID:10359840
  3',5'-cyclic GMP + H2O = GMP + H(+) [RHEA:16957] PMID:10359840
  Cofactors: a divalent metal cation
  Location: Cytoplasm, cytosol
  Function: Plays a role in signal transduction by regulating the intracellular concentration of cyclic nucleotides (PubMed:10359840). Can hydrolyze both cAMP and cGMP, but has higher affinity for cAMP and is more efficient with cAMP as substrate (PubMed:10359840). May play a critical role in regulating cAMP and cGMP levels in the striatum, a region of the brain that contributes to the control of movement and cognition (PubMed:10359840, PubMed:14751289, PubMed:27058446).
  Evidence for the pathway: experimental (PMID:10359840)
Step 1 of 1: cGMP-specific 3',5'-cyclic phosphodiesterase, gene Pde5a, UniProt Q8CG03, EC 3.1.4.35
  3',5'-cyclic GMP + H2O => GMP + H(+) [RHEA:16957]
  Cofactors: Zn(2+), Mg(2+)
Step 1 of 1: High affinity cGMP-specific 3',5'-cyclic phosphodiesterase 9A, gene Pde9a, UniProt O70628, EC 3.1.4.35
  3',5'-cyclic GMP + H2O = GMP + H(+) [RHEA:16957] PMID:9624145
  Cofactors: Zn(2+), Mg(2+)
  Regulation: Inhibited by SCH 51866 and moderately, by zaprinast. Specifically inhibited by PF-04447943 (6-[(3S,4S)-4-methyl-1-(pyrimidin-2-ylmethyl)pyrrolidin-3-yl]-1-(tetrahydro-2H-pyran-4-yl)-1,5-dihydro-4H-pyrazolo[3,4-d]pyrimidin-4-one) (PubMed:22328573).
  Location: Cell projection, ruffle membrane. Cytoplasm, perinuclear region. Golgi apparatus. Endoplasmic reticulum. Cell membrane, sarcolemma

Pathway: 3',5'-cyclic GMP degradation (purine metabolism) in Mus musculus (Mouse).
